Arginine and Proline Metabolism in Limosilactobacillus fermentum ATCC 14931
Subsystem of Koduru2022 - Lactobacillus fermentum ATCC 14931 (BioModels MODEL2210190004), a genome-scale metabolic model of Limosilactobacillus fermentum ATCC 14931. It holds 6 reactions and 6 genes.

1. pyrroline-5-carboxylate reductase, EC 1.5.1.2
   1-Pyrroline-5-carboxylate + 2 H+ + Nicotinamide adenine dinucleotide phosphate - reduced => Nicotinamide adenine dinucleotide phosphate + L-Proline  (cytoplasm)
   Genes: COBRAProtein385

2. acetylornithine deacetylase, EC 3.5.1.16
   N2-Acetyl-L-ornithine + H2O => Acetate + L-Ornithine  (cytoplasm)
   Genes: COBRAProtein565

3. ornithine carbamoyltransferase, EC 2.1.3.3
   Carbamoyl phosphate + L-Ornithine <=> L-Citrulline + H+ + Phosphate  (cytoplasm)
   Genes: COBRAProtein382

4. ornithine cyclodeaminase, EC 4.3.1.12
   L-Ornithine => H+ + Ammonia + L-Proline  (cytoplasm)
   Genes: COBRAProtein577

5. L ornithine carboxy lyase putrescine forming, EC 4.1.1.17
   H+ + L-Ornithine => CO2 + Putrescine  (cytoplasm)
   Genes: COBRAProtein169

6. Carbamate kinase reversible, EC 2.7.2.2
   ATP + CO2 + Ammonium <=> ADP + Carbamoyl phosphate + 2 H+  (cytoplasm)
   Genes: COBRAProtein580

Genes: COBRAProtein382, COBRAProtein385, COBRAProtein565, COBRAProtein577, COBRAProtein169, COBRAProtein580